KRT9: pathway-derived functional interactions
Reactome functional interaction network. Organism: Homo sapiens.

- KRT9 is functionally linked, without direction, to [same complex, shared input] KRT1, KRT2, KRT3, KRT4, KRT5, KRT6A, KRT6B, KRT6C, KRT7, KRT71, KRT72, KRT73, KRT74, KRT75, KRT76, KRT77, KRT78, KRT79, KRT8, KRT80, KRT81, KRT82, KRT83, KRT84, KRT85, KRT86.